Oscp1 (MGI:MGI:1916308)
Organism: Mus musculus
Type: Gene Ontology causal activity model

Other statements:
- Oscp1 (located in cytoplasm) [direct assay: PMID 18324622]